# Neuronal nicotinic acetylcholine receptor complex, alpha3-beta2
Organism: Rattus norvegicus
Complex Portal accession: CPX-191
Also called: neuronal nicotinic acetylcholine-gated receptor-channel complex; neuronal nicotinic acetylcholine-gated ion channel complex; neuronal nicotinic acetylcholine-gated cation channel complex; neuronal nicotinic cholinergic receptor complex; neuronal acetylcholine receptor; alpha3-beta2; neuronal nicotinic acetylcholine-gated receptor complex; ionotropic acetylcholine receptor complex
Assembly: Heteropentamer

A ligand-gated ion channel receptor complex that is sensitive to endogenous achetylcholine and exogenous nicotinic agents. Ligand binding causes a conformational change of the receptor resulting in the formation of a pore that is permeable to Na+ and/or Ca2+ (inward) and K+ (outward) thereby depolarising the neuron. Mediates fast, short-lived synaptic transmission of neurotransmitters. Mainly found in autonomic ganglia. Upregulated by pro-inflammatory cytokines, like TNF-alpha.

Properties: Pentamer with probable stoichiometry of 2:3 or 3:2. The alpha subunit always supplies the ‘plus’-side of the ligand binding interface and determines ligand affinity whilst any subunit can supply the ‘minus’-binding side which determines ligand selectivity. At least two ligand binding sides are present. Each subunit has four transmembrane domains and the transmembrane domains 2 line the channel influencing channel conductance and ion selectivity. Signal sequences guide cotranslational assembly in the ER membrane. Palmitoylation of cysteine residues during assembly influence cell-specific expression on the plasma membrane. N-linked, NH2-terminal glycosylation is required for insertion into the plasma membrane. Phosphorylation of the cytoplasmic loop regulates assembly, expression and function. MW ~290 kD for pentamer.

Gene Ontology: acetylcholine binding (GO:0042166); acetylcholine-gated cation channel activity (GO:0022848); membrane depolarization (GO:0051899); nicotinic acetylcholine-gated receptor-channel complex (GO:0005892)

Components:
1. Chrna3 processed chain (Neuronal acetylcholine receptor subunit alpha-3, UniProt P04757-PRO_0000000348)
2. Chrnb2 processed chain (Neuronal acetylcholine receptor subunit beta-2, UniProt P12390-PRO_0000000381)

Ligands: acetylcholine (CHEBI:15355); nicotine (CHEBI:18723)
ChEMBL targets: CHEMBL1907587
Evidence: biological system reconstruction evidence based on homology evidence used in manual assertion (ECO:0005610)
References: PMID 10353988, PMID 19481063, PMID 8663494, PMID 11044728, PMID 25460185, PMID 19126755